# PLCL1, phospholipase C-like 1 (Homo sapiens)

Lipid-related gene in the LIPID MAPS Proteome Database (LMP006724). Gene ID 5334. UniProt Q15111.

Synonyms: PLCE; PLCL; PLDL1; PPP1R127; PRIP
Alternate names: inactive phospholipase C-like protein 1; PLC-L1; phospholipase C, epsilon; phospholipase C-deleted in lung carcinoma; protein phosphatase 1, regulatory subunit 127; phospholipase C-related but catalytically inactive protein; phospholipase C related, but catalytically inactive protein
Map Location: 2q33
Function: Involved in an inositol phospholipid-based intracellular signaling cascade. Shows no PLC activity to phosphatidylinositol 4,5-bisphosphate and phosphatidylinositol. Component in the phospho-dependent endocytosis process of GABA A receptor (By similarity). Regulates the turnover of receptors and thus contributes to the maintenance of GABA-mediated synaptic inhibition. Its aberrant expression could contribute to the genesis and progression of lung carcinoma. Acts as a inhibitor of PPP1C.
Ptm: Phosphorylated by the catalytic subunit of PKA. Phosphorylation of Thr-93 resulted in dissociation of PPP1C from PRIP1 (By similarity).
Similarity: Contains 1 C2 domain. {ECO
Similarity: Contains 1 PH domain. {ECO
Similarity: Contains 1 PI-PLC X-box domain. {ECO
Similarity: Contains 1 PI-PLC Y-box domain. {ECO
Subcellular Location: Cytoplasm .
Subunit: Interacts with PPP2CA (By similarity). Interacts with Ins(1,4,5)P3, Ins(1,4,5,6)P4, GABARAP, GABA receptor beta subunits, GABA receptor gamma-2 subunits and PPP1C. May form a ternary complex with GABA receptor beta subunit and GABARAP. The formation of a ternary complex with GABA receptor beta subunit and GABARAP could be the key step for facilitating the association of GABARAP with the GABA receptor gamma-2 subunit and to allow it to be transported at the right destination. {ECO
Tissue Specificity: Expressed in a variety of fetal and adult organs including brain, lung and kidney. Its expression was greatly reduced in small and non-small cell lung carcinoma. Isoform 1 is predominantly expressed in brain.
KEGG pathways: GABAergic synapse
GO function: calcium ion binding (IEA); inositol 1,4,5 trisphosphate binding (IEA); phosphatidylinositol phospholipase C activity (IEA); phospholipase C activity (TAS); signal transducer activity (IEA)
GO process: gamma-aminobutyric acid signaling pathway (IEA); intracellular signal transduction (TAS); lipid metabolic process (IEA); positive regulation of receptor binding (IEA); regulation of peptidyl-serine phosphorylation (IEA); regulation of synaptic transmission, GABAergic (IEA)
GO component: cytoplasm (IEA); plasma membrane (IEA)
Domains: C2 domain; EF-hand domain pair; Inactive phospholipase C-like protein 1; PLC-like phosphodiesterase, TIM beta/alpha-barrel domain; Phosphoinositide phospholipase C family; Phospholipase C, phosphatidylinositol-specific , X domain; Phospholipase C, phosphatidylinositol-specific, Y domain; Phospholipase C, phosphoinositol-specific, EF-hand-like; Pleckstrin homology domain; Pleckstrin homology-like domain